# nitronate monooxygenase
EC 1.13.12.16
Class: Oxidoreductases > Acting on single donors with incorporation of molecular oxygen (oxygenases) > With incorporation of one atom of oxygen (internal monooxygenases or internal mixed-function oxidases)
Systematic name: nitronate:oxygen 2-oxidoreductase (nitrite-forming)
Also called: NMO; 2-nitropropane dioxygenase (incorrect)

Reaction
  ethylnitronate + O2 = acetaldehyde + nitrite + other products

Reactions in KEGG
  Ethylnitronate + Oxygen + Reduced FMN <=> Acetaldehyde + Nitrite + FMN + H2O (R00025)

Substrates
  ethylnitronate; O2

Products
  acetaldehyde; nitrite; other products

Pathways
  Nitrogen metabolism (map00910)
  Metabolic pathways (map01100)

Comment
  Previously classified as 2-nitropropane dioxygenase (EC 1.13.11.32), but it is now recognized that this was the result of the slow ionization of nitroalkanes to their nitronate (anionic) forms. The enzymes from the fungus Neurospora crassa and the yeast Williopsis saturnus var. mrakii (formerly classified as Hansenula mrakii) contain non-covalently bound FMN as the cofactor. Neither hydrogen peroxide nor superoxide were detected during enzyme turnover. Active towards linear alkyl nitronates of lengths between 2 and 6 carbon atoms and, with lower activity, towards propyl-2-nitronate. The enzyme from N. crassa can also utilize neutral nitroalkanes, but with lower activity.

Orthologs
  nitronate monooxygenase (ncd2, npd, K00459): budding yeast YJR149W

History
  EC 1.13.12.16 created 1984 as EC 1.13.11.32, transferred 2009 to EC 1.13.12.16, modified 2011

References
  Francis K et al. Involvement of a flavosemiquinone in the enzymatic oxidation of nitroalkanes catalyzed by 2-nitropropane dioxygenase. J Biol Chem 280:5195-204 (2005) PMID:15582992
  Ha JY et al. Crystal structure of 2-nitropropane dioxygenase complexed with FMN and substrate. Identification of the catalytic base. J Biol Chem 281:18660-7 (2006) PMID:16682407
  Gadda G and Francis K. Nitronate monooxygenase, a model for anionic flavin semiquinone intermediates in oxidative catalysis. Arch Biochem Biophys 493:53-61 (2010) PMID:19577534
  Francis K and Gadda G. Kinetic evidence for an anion binding pocket in the active site of nitronate monooxygenase. Bioorg Chem 37:167-72 (2009) PMID:19683782
